Hierarchy: Natural Toxins
KEGG BRITE hierarchy br08009

Fungal toxins
Mushroom toxins
  Alkaloids
    C07473 Muscarine
    C08311 Muscimol
    C19959 Orellanine
    C08312 Psilocin
    C07576 Psilocybin
  Cyclic peptides
    C08438 alpha-Amanitin
    C08439 Phalloidin
  Terpenoids
    C19957 Fasciculol E
    C19958 Fasciculol F
    C09687 Illudin M
    C09688 Illudin S
    C19956 Neoilludin A
  Others
    C19949 Acromelic acid A
    C19977 Clitidine
    C08271 Coprine
    C08305 Gyromitrin
    C10600 Ibotenic acid
    C19978 Sclerocitrin
    C06047 Stizolobate
    C06048 Stizolobinate
    C19979 Ustalic acid
    C19976 Valinopine
Mycotoxins
  Aflatoxins
    C06800 Aflatoxin B1
    C16753 Aflatoxin B2
    C16754 Aflatoxin G2
    C16755 Aflatoxin G1
    C16756 Aflatoxin M1
  Trichothecenes
    C09662 Diacetoxyscirpenol
    C19952 HT-2 Toxin
    C09738 T-2 Toxin
    C19583 Fusarenone X
    C06080 Nivalenol
    C09747 Vomitoxin
    C20017 Satratoxin H
  Fumonisins
    C19241 Fumonisin B1
    C19242 Fumonisin B2
  Ergot alkaloids
    C09023 Agroclavine
    C09162 Ergocornine
    C09164 Ergocristine
    C07545 alpha-Ergocryptine
    C20590 beta-Ergocryptine
    C07543 Ergonovine
    C07544 Ergotamine
  Indole diterpene alkaloids
    C20555 Aflatrem
    C20527 Emindole SB
    C20600 Janthitrem B
    C20601 Janthitrem C
    C20551 Lolitrem B
    C20530 Paspaline
    C20553 Paspalicine
    C20554 Paspalinine
    C13782 Paxilline
    C20070 Penitrem A
    C20731 Penitrem B
    C20795 Penitrem C
    C20596 Penitrem D
    C20597 Penitrem E
    C20598 Penitrem F
    C20599 Pennigritrem
    C20546 Terpendole C
  Others
    C16765 Citrinin
    C09955 Ochratoxin A
    C16748 Patulin
    C09981 Zearalenone
    C16838 Alternariol
    C08511 Tenuazonic acid
    C08441 Tentoxin
    C11590 Beauvericin
    C15740 Enniatin B
    C15757 Enniatin D
    C20591 Fusaproliferin
    C20592 Moniliformin
    C16766 Citreoviridin
    C19379 Cyclochlorotine
    C03032 Cyclopiazonic acid
    C19953 Cytochalasin A
    C19954 Cytochalasin B
    C10595 Gliotoxin
    C16763 Luteoskyrin
    C20046 Mollicellin C
    C16804 Penicillic acid
    C19955 Phomopsin A
    C06079 PR-toxin
    C16767 Rubratoxin B
    C16764 Rugulosin
    C16768 Sporidesmin J
    C00961 Sterigmatocystin
    C20045 Verruculogen
    C14752 alpha-Zearalanol
    C14750 alpha-Zearalenol
    C14751 beta-Zearalenol

Phytotoxins
Alkaloids
  Indole alkaloids
    C09084 Brucine
    C09144 C-Curarine
    C09246 C-Toxiferine I
    C09154 Ellipticine
    C19982 Gelsedine
    C09203 Gelsemicine
    C09207 Gelsemine
    C09240 Sempervirine
    C06522 Strychnine
    C07201 Vinblastine
    C07204 Vincristine
    C01626 Vindoline
  Isoquinoline alkaloids
    C08469 Aristolochic acid
    C09364 Bicuculline
    C12242 Chelidonine
    C07592 Colchicine
    C17426 Dicentrine
    C19980 Domesticine
    C08526 Galanthamine
    C19981 Gloriosine
    C09549 Isocorydine
    C08532 Lycorine
    C05189 Protopine
    C06162 Sanguinarine
    C12179 Tazettine
    C07547 Tubocurarine
  Piperidine alkaloids
    C06523 Coniine
    C19983 Conhydrine
    C10138 gamma-Coniceine
    C10159 Methylconiine
    C10168 Pseudoconhydrine
  Pyrrolizidine alkaloids
    C10299 Echimidine
    C06177 Retronecine
    C10341 Lasiocarpine
    C06176 Senecionine
    C10396 Senkirkine
  Steroid alkaloids
    C10796 alpha-Chaconine
    C10798 Cyclopamine
    C10811 Jervine
    C10815 Protoveratrine A
    C10816 Protoveratrine B
    C10820 Solanine
    C10829 Veratramine
    C06544 Veratridine
  Tropan alkaloids
    C01479 Atropine
    C02046 L-Hyoscyamine
    C01851 Scopolamine
  Others
    C10573 Calycanthine
    C19984 Cerberin
    C12227 Chelerythrine
    C08677 Delphinine
    C10660 Dictamnine
    C10774 Matrine
    C19985 Nantenine
    C00745 Nicotine
    C08705 Ryanodine
Glycosides
  Cardiac glycosides
    C08847 alpha-Antiarin
    C08858 Convallatoxin
    C19986 Convalloside
    C06955 Digitoxin
    C06956 Digoxin
    C19987 Oleandrin
    C01443 Ouabain
    C08877 Rhodexin A
    C19988 Strophanthidin
  Cyanogenic glycosides
    C08325 Amygdalin
    C01418 Cycasin
    C00844 Prunasin
Terpenoids
  Diterpenoids
    C19990 Aconine
    C06091 Aconitine
    C09063 Asebotoxin II
    C11700 10-Deacetylbaccatin III
    C19991 Euphornin
    C09103 Grayanotoxin I
    C08698 Mesaconitine
    C07394 Paclitaxel
    C09155 Phorbol
    C19992 Rhodojaponin I
    C10619 Taxine A
    C19989 Taxine B
  Sesquiterpenoids
    C09294 Anisatin
    C09379 Coriamyrtin
    C09529 Picrotoxinin
    C09570 Tutin
Others
  Polyynes
    C08402 Cicutoxin
    C20044 Enanthotoxin
    C19993 Virol A
    C19994 Virol B
  Proteins
    C20068 Abrin
    C01362 Ricin
  Others
    C08287 Hypoglycin
    C08280 Hypoglycin B
    C10737 Phrymarolin I
    C10874 Podophyllotoxin
    C07090 Protoanemonin
    C19515 Ptaquiloside
    C08512 Ranunculin
    C10839 Urushiol III

Cyanotoxins
Alkaloids
  Anatoxins
    C10841 Anatoxin a
    C19998 Anatoxin a(s)
  Aplysiatoxins
    C16769 Aplysiatoxin
    C16770 19-Bromoaplysiatoxin
    C05148 Debromoaplysiatoxin
  Others
    C19999 Cylindrospermopsin
    C15720 Lyngbyatoxin
    C13757 Saxitoxin
Peptides
  Microcystins
    C05371 Microcystin LR
    C19995 Microcystin RR
    C19996 Microcystin RA
    C19997 Microcystin YR
  Others
    C15713 Nodularin

Marine biotoxins
Amnesic Shellfish Poisoning; ASP
  Kainoids
    C13732 Domoic acid
    C20027 Isodomoic acid A
Ciguatera fish poisoning; CFP
  Cyclic polyethers
    C16762 Ciguatoxin I
    C20003 Caribbean ciguatoxin 1
    C20001 CTX 3C
    C20002 Ciguatoxin 4A
    C16885 Gambieric acid A
    C16886 Gambieric acid B
    C16887 Gambieric acid C
    C16888 Gambieric acid D
    C20004 Gambierol
    C16852 Gambiertoxin 4b
    C16854 Maitotoxin
Diarrhetic shellfish poisoning; DSP
  Okadaic acid and derivatives
    C01945 Okadaic acid
    C20006 Acanthifolicin
    C16870 Dinophysistoxin 1
    C20005 Dinophysistoxin 4
  Cyclic polyethers
    C20011 Homoyessotoxin
    C16872 Yessotoxin
  Macrolides
    C20007 Caribenolide I
    C16899 Goniodomin A
    C20008 Hoffmanniolide
    C20009 Iriomoteolide 1a
  Others
    C16871 Pectenotoxin 1
    C20012 Pectenotoxin 2
Neurotoxic Shellfish Poison; NSP
  Cyclic polyethers
    C16839 Brevetoxin A
    C16857 Brevetoxin B
    C20013 Brevetoxin B1
    C20014 Brevetoxin B2
    C20015 Brevetoxin C
    C20016 Hemibrevetoxin B
Paralytic shellfish poisoning; PSP
  Carbamate derivatives
    C16855 Gonyautoxin 1
    C16856 Gonyautoxin 2
    C17208 Neosaxitoxin
    C13757 Saxitoxin
  Decarbamoyl derivatives
    C20021 Decarbamoylsaxitoxin
    C20022 Decarbamoylgonyautoxin 1
  N-Sulfo-carbamoyl derivatives
    C20018 Gonyautoxin 5
    C20019 Gonyautoxin 6
    C20020 Gonyautoxin 8
Others
  Palytoxins
    C16851 Palytoxin
    C20028 Ostreocin D
  Tetrodotoxins
    C11692 Tetrodotoxin
    C20026 11-Deoxytetrodotoxin
  Others
    C16907 Azaspiracid
    C20025 Gymnodimine
    C16761 Neosurugatoxin
    C20023 Prorocentrolide
    C20024 Prorocentrolide B
    C18064 Pyropheophorbide a

Venoms
Bee venoms
  Peptides
    C20047 Adolapin
    C20048 Apamine
    C20080 Bombolitin I
    C20051 Mandaratoxin
    C20049 Mast cell degranulating peptide
    C15947 Mastoparan
    C11198 Melitten
  Neurotoxins
    C20078 alpha-Pompilidotoxin
    C20079 beta-Pompilidotoxin
  Wasp kinins
    C20050 Polisteskinin JT
    C20077 Megascoliakinin
    C20081 Vespakinin M
  Others
    C20052 Philanthotoxin
    C13806 Philanthotoxin 343
    C20053 Tertiapin
Frog venoms
  Alkaloids
    C11690 Epibatidine
    C13750 Batrachotoxin
    C20032 Batrachotoxinin A
    C20034 Allopumiliotoxin 267A
    C20033 Pumiliotoxin A
    C20031 Pumiliotoxin 251D
    C13683 Histrionicotoxin
  Bufotoxins
    C20035 Arenobufagin
    C16922 Bufalin
    C16923 Bufotalin
    C16932 Cinobufotalin
    C20036 Marinobufagenin
  Others
    C08299 Bufotenine
    C20030 Dermorphin
Mollusk venoms
  Peptides
    C19906 omega-Conotoxin
    C20084 Contulakin G
    C20029 Eledoisin
  Others
    C20000 Onchidal
Scorpion venoms
  Peptides
    C20056 Agitoxin 1
    C20063 Bestoxin
    C20069 Charybdotoxin
    C20064 kappa-Hefutoxin 1
    C20055 Iberiotoxin
    C20058 Leiurotoxin I
    C20065 Maurotoxin
    C20057 Margatoxin
    C20066 Slotoxin
Snake venoms
  Neurotoxins
    C20037 alpha-Bungarotoxin
    C20038 beta-Bungarotoxin
    C20041 Calciseptine
    C20042 Cardiotoxin III
    C20039 Dendrotoxin
    C20040 Fasciculin
    C20043 Taicatoxin
  Hemorrhagins
    C20085 Botrocetin
    C20086 Crotalase
    C20087 Crotalocytin
    C20088 Echistatin
    C20089 Gabonase
    C21791 Rhodocytin
Spider venoms
  Agatoxins
    C20090 Toxin omega-Aga-IA
    C20091 Toxin omega-Aga-IIIA
    C20092 Toxin omega-Aga-IVA
  Argiopinins
    C20093 Argiopinin I
    C20094 Argiopinin II
    C20095 Argiopinin III
    C13929 Argiotoxin 659
    C20096 Pseudoargiopinin I
    C20097 Pseudoargiopinin III
  Cupiennins
    C20098 Cupiennin 1a
    C20099 Cupiennin 1b
  Jingzhaotoxins
    C20100 Jingzhaotoxin I
    C20101 Jingzhaotoxin III
    C20102 Jingzhaotoxin V
  Latarcins
    C20103 Latarcin 1
    C20104 Latarcin 2a
    C20105 Latarcin 3a
  Lycocitins
    C20106 Lycocitin 1
    C20107 Lycocitin 2
    C20108 Lycocitin 3
  Lycotoxins
    C20109 Lycotoxin I
    C20110 Lycotoxin II
  Oxyopinins
    C20111 Oxyopinin 1
    C20112 Oxyopinin 2a
  Phrixotoxins
    C20113 Phrixotoxin 1
    C20114 Phrixotoxin 2
  Others
    C20115 Agelenin
    C20116 Hanatoxin 1
    C20117 Huwentoxin-XI
    C20054 alpha-Latrotoxin
    C20118 Robustoxin
    C20067 Stromatoxin 1
Others
  Salamandra venoms
    C19950 Samandarine
    C19951 Samandarone
    C20059 Samandenone
  Others
    C20060 Cephalostatin 1
    C20061 Ritterazine A
        ood and Agriculture Organization: Marine Biotoxins
